Organism: Mus musculus
Source: miRTarBase
Content: experimentally tested microRNA to target interactions; genes are those of the organism named

Weak evidence from HITS-CLIP聽, PMID 24038734 (5):
Cd59a, Fem1a, Map1b, Map4, Zfp106

microRNA: hsa-miR-4513
